KR-31612
Homo sapiens, Comparative Toxicogenomics Database, MeSH C473250

Interactions in context:
- KR-31612 inhibits the reaction [Lipopolysaccharides results in increased expression of BAX protein] (PMID 11805214)
- KR-31612 affects the reaction [Lipopolysaccharides results in decreased expression of BCL2 protein] (PMID 11805214)
- KR-31612 inhibits the reaction [Lipopolysaccharides results in increased expression of TNF protein] (PMID 11805214)

Effects on cell and tissue processes:
- KR-31612 inhibits the reaction [Lipopolysaccharides results in increased apoptotic process], in Human Umbilical Vein Endothelial Cells (PMID 11805214)
